Sodium Benzoate
Drosophila melanogaster, Comparative Toxicogenomics Database, MeSH D020160

Effects on cell and tissue processes:
- Sodium Benzoate results in decreased glutathione transferase activity (PMID 37986221)
- Sodium Benzoate affects hydrogen peroxide metabolic process (PMID 37986221)
- [Sodium Benzoate affects hydrogen peroxide metabolic process] which results in decreased abundance of Hydrogen Peroxide (PMID 37986221)
- Sodium Benzoate affects nitric oxide metabolic process (PMID 37986221)
- [Sodium Benzoate affects nitric oxide metabolic process] which results in increased abundance of Nitric Oxide (PMID 37986221)
- Sodium Benzoate results in decreased organism emergence from protective structure (PMID 37986221)
